Candidate Homo sapiens genes, from OCR of the figure and alias matching: TLR3, TLR4, TNF, TRA, MAL, IRF3

Caption: Inflammation at a molecular level: a simplified scheme. TNFR activation by TNF, IL1RI by IL1β, TLR3 by double-stranded RNA (dsRNA), TLR4 by bacterial LPS, and activation of other TLRs can signal via specific intermediary factors such as TRADD, TRAF2, RIP1, MEKK3, TAK1, TAB2/3, and NIK (for the TNFR), MyD88, IRAKs, TRAF6 and TAK1 (for IL1RI), Trif, RIP1, TRAF6 and TAK1 (for TLR3) and MyD88, Mal, Trif, Tram, RIP1, IRAKs, TRAF6 and TAK1 (for TLR4) to the MAPK pathway and to the activation and regulation of NF-κB and AP-1. Additionally, triggering TLR3 or TLR4 signaling cascades can instigate IKKε and TBK1 activation and subsequent IRF3-regulated gene transcription (,,,). TAB, TAK1-binding protein.
Paper: Crosstalk in Inflammation: The Interplay of Glucocorticoid Receptor-Based Mechanisms and Kinases and Phosphatases. Ilse M. E. Beck, et al. Endocr Rev. 2009 Dec;30(7):830-882. PMC2818158, F1
Pathway figure: Inflammation at a molecular level: a simplified scheme
